MNXR120009: (E3-independent) E2 ubiquitin-conjugating enzyme

Reaction: an [(E3-independent) E2 ubiquitin-conjugating enzyme]-L-cysteine + H(+) + N6-monoubiquitinyl-[protein]-L-lysine = an [(E3-independent) E2 ubiquitin-conjugating enzyme]-S-ubiquitinyl-L-cysteine + a [protein]-L-lysine
Mass and charge balanced.
Compounds:
- an [(E3-independent) E2 ubiquitin-conjugating enzyme]-L-cysteine (MNXM148052; metacycM:E3-independent-Ubiquitin-E2-L-cysteine), C3H5NOS*2, charge 0, SMILES [*]N[C@@H](CS)C([*])=O
- H(+) (MNXM1; mnx:PROTON), H, charge 1, SMILES [H+]
- N6-monoubiquitinyl-[protein]-L-lysine (MNXM6407; chebi:134522), C8H14N3O2*3, charge 0, SMILES [*]NCC(=O)NCCCC[C@H](N[*])C([*])=O
- an [(E3-independent) E2 ubiquitin-conjugating enzyme]-S-ubiquitinyl-L-cysteine (MNXM148072; metacycM:S-ubiquitinyl-E3-independent-E2-Cys), C5H7N2O2S*3, charge 0, SMILES [*]NCC(=O)SC[C@H](N[*])C([*])=O
- a [protein]-L-lysine (MNXM729235; metacycM:Protein-L-lysine), C6H13N2O*2, charge 1, SMILES [*]N[C@@H](CCCC[NH3+])C([*])=O
EC numbers: 2.3.2.24 ((E3-independent) E2 ubiquitin-conjugating enzyme)

The same reaction in each source database:
- MetaCyc RXN-16313: an [(E3-independent) E2 ubiquitin-conjugating enzyme]-S-ubiquitinyl-L-cysteine + a [protein]-L-lysine => a [protein]-N6-monoubiquitinyl-L-lysine + an [(E3-independent) E2 ubiquitin-conjugating enzyme]-L-cysteine + H+
